Characterised fungal biosynthetic genes: guanacastepene U (FunBGCs)

Organism: Candolleomyces candolleanus

Genes, in cluster order
- psaB (WKM69308.1; 318 aa, +): geranylgeranyl pyrophosphate synthase PsaB

References: PMID 37439572